Reaction: NADP(+) (MNXM5) + (R)-3-Hydroxydodecanoyl-[acp] (MNXM733305) = 3-Oxododecanoyl-[acp] (MNXM728597) + NADPH (MNXM738702)
Not balanced or not checked.

The same reaction in each source database:
- KEGG: (3R)-3-Hydroxydodecanoyl-[acyl-carrier protein] + NADP+ <=> 3-Oxododecanoyl-[acp] + NADPH + H+

Names: (3R)-3-hydroxydodecanoyl-[acyl-carrier-protein]:NADP+ oxidoreductase; 3-oxoacyl-[acyl-carrier-protein] reductase; fatty-acid synthase system; fatty-acyl-CoA synthase system
EC numbers: 1.1.1.-; 1.1.1.100 (3-oxoacyl-[acyl-carrier-protein] reductase); 2.3.1.85 (fatty-acid synthase system); 2.3.1.86 (fatty-acyl-CoA synthase system)
Source identifiers: KEGG R04964
MetaNetX MNXR152658
